# NagR regulon

Organism: Oceanobacillus iheyensis HTE831
Source: RegPrecise 3
Regulator type: Transcription factor
Regulation mode: repressor
Size: 1 genes in 1 operons
Method: comparative genomics reconstruction; positions are relative to the first gene's start codon

Regulated operons:
Operon nagB
  Site: TAACATGTATAGACAACTGT at -55 (score 5.4)
  nagB (OB0611): Glucosamine-6-phosphate deaminase (EC 3.5.99.6)

Biological process: N-acetylglucosamine utilization
Effector: N-acetylglucosamine-6-phosphate
Regulator family: GntR/Others
Regulator locus tag: OB0612
Regulog: NagR - Bacillales
